5 reactions in ModelSEED biochemistry, ordered through shared intermediates.

1. rxn42181 | unnamed reaction | 2 ATP + L-Tryptophan + L-Histidine => 2 PPi + 2 AMP + 2 H+ + HTD
2. rxn40809 | cytochrome P450 dependent histidyltryptophanyldiketopiperazine oxidoreductase | O2 + Reduced flavin + HTD <=> 2 H2O + H+ + Flavin + DHTD
3. rxn41966 | unnamed reaction | DMAPP + DHTD => PPi + roquefortine C
4. rxn42622 | unnamed reaction | DMAPP + HTD => PPi + roquefortine D
5. rxn43761 | cytochrome P450 dependent roquefortine D oxidoreductase | O2 + Reduced flavin + roquefortine D <=> 2 H2O + H+ + Flavin + roquefortine C

The MetaCyc pathway above is roquefortine C biosynthesis.
Classes: Alkaloid Biosynthesis; Nitrogen-Containing Secondary Compound Biosynthesis; Secondary Metabolite Biosynthesis
Contained in: superpathway of roquefortine, meleagrin and neoxaline biosynthesis